Tuba1a mouse PMID:20603323
GO-CAM causal activity model. Organism: Mus musculus.
Gene products: Tbcb, Tuba1a

Activities:
1. activity of Tuba1a [PMID 20603323]
   occurs in: microtubule plus-end [PMID 20603323]; neuron [PMID 20603323]
2. activity of Tuba1a [PMID 20603323]
   part of: protein folding [PMID 20603323]
3. activity of Tuba1a [PMID 20603323]
   part of: 'de novo' protein folding [PMID 20603323]
4. activity of Tuba1a [PMID 20603323]
   part of: protein stabilization [PMID 20603323]
5. protein heterodimerization activity, enabled by Tuba1a [PMID 20603323]
6. microtubule binding, enabled by Tuba1a [PMID 20603323]
7. protein binding, enabled by Tuba1a [PMID 20603323]
8. protein-folding chaperone binding, enabled by Tuba1a [PMID 20603323]
9. protein binding, enabled by Tbcb [PMID 20603323]